A compound

Properties
- Formula: C13H10O2
- Exact mass: 198.0681
- Mol weight: 198.22

Classification
- Lipids > FA  Fatty acyls > FA05 Fatty alcohols

This compound is Dehydrosafynol.
KEGG compound C08447
Also called: (2R,11E)-11-Tridecene-3,5,7,9-tetrayne-1,2-diol

Cross-references
- CAS: 1540-85-8
- PubChem: 10640
- ChEBI: 4370
- LIPIDMAPS: LMFA05000649
- KNApSAcK: C00001281
- J-GLOBAL: J2.096.076K
